A drug

## Properties
  Formula: C16H19BrN2
  Exact mass: 318.0732
  Mol weight: 319.24

## Efficacy
  Antiallergic, H1 receptor antagonist

## Targets
  HRH1

## Pathways of the targets
  Neuroactive ligand-receptor interaction (hsa04080)
  Inflammatory mediator regulation of TRP channels (hsa04750)

## Class
  Anti-allergic agent
  DG01557  Histamine receptor antagonist
  DG01482  Histamine receptor H1 antagonist

The drug described above: Brompheniramine (INN)
KEGG drug D07543
Also called: Brotane (TN)

## Classification
  Anatomical Therapeutic Chemical (ATC) classification > R RESPIRATORY SYSTEM > R06 ANTIHISTAMINES FOR SYSTEMIC USE > R06A ANTIHISTAMINES FOR SYSTEMIC USE > R06AB Substituted alkylamines > R06AB01 Brompheniramine
  Drug groups > Anti-allergic agent > DG01557  Histamine receptor antagonist > DG01482  Histamine receptor H1 antagonist > DG01097  Brompheniramine
  Target-based classification of drugs > G Protein-coupled receptors > Rhodopsin family > Histamine > HRH1

## Comment
  Same as: C06857
  ATC code: R06AB01
  Chemical structure group: DG01097
  Product (mixture): D11647<US>

## Cross-references
  CAS: 86-22-6
  PubChem: 51091865
  ChEBI: 3183
  LigandBox: D07543
  J-GLOBAL: J4.936K
